OptFlux repository model iBP722: Valine, leucine, and isoleucine metabolism
Organism: an organism that the file does not name
12 reactions and 10 genes.
The model file names no subsystems; reactions are grouped by the subsystem or pathway that their identifiers have in BiGG, VMH, KEGG or MetaCyc, so a group may be only a fragment of its pathway.

reaction | equation | compartment | EC | gene rule | PMID
ACLS: pyruvate:pyruvate acetaldehydetransferase (decarboxylating) | 2 Pyruvate => (S)-2-Acetolactate + CO2 | cytosol | 2.2.1.6 | (Asuc_0413 or Asuc_1039) or Asuc_1040 | -
KARA1: 2,3-Dihydroxy-3-methylbutanoate:NADP+ oxidoreductase (isomerizing) | NADPH + (S)-2-Acetolactate + H+ <=> 2,3-Dihydroxy-3-methylbutanoate + NADP+ | cytosol | 1.1.1.86 | Asuc_0563 | -
DHAD1: 2,3-Dihydroxy-3-methylbutanoate hydro-lyase | 2,3-Dihydroxy-3-methylbutanoate => H2O + 3-Methyl-2-oxobutanoic acid | cytosol | 4.2.1.9 | Asuc_0415 | -
IPPS: acetyl-CoA:3-methyl-2-oxobutanoate C-acetyltransferase (thioester-hydrolysing, carboxymethyl-forming) | Acetyl-CoA + H2O + 3-Methyl-2-oxobutanoic acid => alpha-Isopropylmalate + CoA | cytosol | 2.3.3.13 | Asuc_1907 | -
VALTA: L-Valine:2-oxoglutarate aminotransferase | 2-Oxoglutarate + L-Valine <=> L-Glutamate + 3-Methyl-2-oxobutanoic acid | cytosol | 2.6.1.42 | Asuc_1698 | -
ILETA: L-Isoleucine:2-oxoglutarate aminotransferase | 2-Oxoglutarate + L-Isoleucine <=> L-Glutamate + 3-Methyl-2-oxopentanoate | cytosol | 2.6.1.42 | Asuc_1698 | -
LEUTAi: L-Leucine:2-oxoglutarate aminotransferase | 2-Oxoglutarate + L-Leucine <=> L-Glutamate + 4-Methyl-2-oxopentanoate | cytosol | 2.6.1.42 | Asuc_1698 | -
THRD_L: L-threonine ammonia-lyase (2-oxobutanoate-forming) | L-Threonine => NH4+ + 2-Oxobutanoate | cytosol | 4.3.1.19 | Asuc_0417 | -
ACHBS: pyruvate:2-oxobutanoate acetaldehydetransferase (decarboxylating) | 2-Oxobutanoate + Pyruvate <=> 2-Aceto-2-hydroxybutanoate + CO2 | cytosol | 2.2.1.6 | (Asuc_0413 or Asuc_1039) or Asuc_1040 | -
IPPMIa: 3-Isopropylmalate hydro-lyase | H2O + 2-Isopropylmaleate => (2R,3S)-3-Isopropylmalate | cytosol | 4.2.1.33 | Asuc_1909 or Asuc_1910 | -
DHAD2: (R)-2,3-Dihydroxy-3-methylpentanoate hydro-lyase | 2,3-Dihydroxy-3-methylpentanoate => 3-Methyl-2-oxopentanoate + H2O | cytosol | 4.2.1.9 | Asuc_0415 | -
KARA3: (R)-2,3-Dihydroxy-3-methylpentanoate:NADP+ oxidoreductase (isomerizing) | 2,3-Dihydroxy-3-methylpentanoate + NADP+ <=> NADPH + H+ + (R)-3-Hydroxy-3-methyl-2-oxopentanoate | cytosol | 1.1.1.86 | Asuc_0563 | -

Genes: Asuc_0413, Asuc_1039, Asuc_1040, Asuc_1698, Asuc_0417, Asuc_1909, Asuc_1910, Asuc_1907, Asuc_0415, Asuc_0563